WRAP53
Organism: Homo sapiens
Identifier: Q9BUR4
Protein name: Telomerase Cajal body protein 1

Regulation collected from pathway and interaction resources:
- ATM (Serine-protein kinase ATM) activates WRAP53 [PhosphoSite, REACH, SIGNOR, SPIKE, Sparser, iPTMnet; PMID 27715493, 35097237, 17525332]
- E2F4 (Transcription factor E2F4) regulates transcription of WRAP53 [ARACNe-GTEx, HTRIdb, PAZAR, ReMap, DoRothEA confidence B; PMID 17531812]
- FOXP3 (Forkhead box protein P3) regulates transcription of WRAP53 [HTRIdb; PMID 20554955]
- STAT6 (Signal transducer and activator of transcription 6) regulates transcription of WRAP53 [PAZAR; PMID 21828071]
- Phosphorylation at Ser64 by ATM [PhosphoSite, REACH, SIGNOR, Sparser; PMID 35097237, 27715493]

Intercellular roles and location: intracellular